Pathway: fatty acid biosynthesis
Organism: Paraburkholderia phytofirmans (strain DSM 17436 / LMG 22146 / PsJN) (Burkholderia phytofirmans)

Class: Lipid metabolism

Member: Enoyl-[acyl-carrier-protein] reductase [NADH], gene fabV (Bphyt_2012), UniProt B2T4A8, EC 1.3.1.9
  a 2,3-saturated acyl-[ACP] + NAD(+) = a (2E)-enoyl-[ACP] + NADH + H(+) [RHEA:10240]
  Evidence for the pathway: by sequence model
